PAIP1
Type: protein
Organism: Homo sapiens
Identifier: Q9H074
Protein name: Polyadenylate-binding protein-interacting protein 1

Curated causal relations that act on it:
- WWP2 (NEDD4-like E3 ubiquitin-protein ligase WWP2) destabilizes PAIP1 by ubiquitination.
  Evidence (PMID 25266661; Homo sapiens, HEK-293 cell): Here, we show that the E6AP carboxyl terminus (HECT)-type ubiquitin ligase WW domain-containing protein 2 (WWP2), a homolog of the HECT-type ubiquitin ligase WWP1, interacts with and targets Paip1 for ubiquitination and proteasomal degradation.